# Penicillin-resistant Streptococcus pneumoniae infection
KEGG disease H01423
Category: Bacterial infectious disease

Streptococcus pneumoniae is a common causative pathogen in community-acquired respiratory tract infections (RTIs), including acute otitis media, acute bacterial exacerbations of chronic bronchitis, acute bacterial sinusitis, and community-acquired pneumonia. It is also a major cause of bacteremia. Pneumococcal antibiotic resistance towards different families of antibiotics, in particular, penicillin and the macrocodes, continues to be a much-debated issue. The main mechanism of resistance in clinical isolates of S. pneumoniae involves the alteration of penicillin target proteins, the so-called penicillin binding protein (PBPs), which cause reduced affinities and/or binding capacities for the antibiotic molecule.

[Pathogens]
Streptococcus pneumoniae

[Classification]
Human diseases in ICD-11 classification > 21 Symptoms, signs or clinical findings, not elsewhere classified > General symptoms, signs or clinical findings > Finding of microorganism resistant to antimicrobial drugs > MG51  Finding of gram positive bacteria resistant to antimicrobial drugs
Genome-based classification of infectious diseases > Bacterial infections > Infections caused by Gram-positive bacteria
Infectious diseases by law in Japan [br08406.html]

[Comment]
S. pneumoniae genes containing mutations:
pbp1A [SPW:SPCG_0365] [KO:K05366]
pbp2X [SPW:SPCG_0339] [KO:K12556]
pbp2B [SPW:SPCG_1645] [KO:K00687]

[Cross-references]
ICD-11: MG51.10
MeSH: D013290

[References]
Aspa J et al. Pneumococcal antimicrobial resistance: therapeutic strategy and management in community-acquired pneumonia. Expert Opin Pharmacother 9:229-41 (2008) doi:10.1517/14656566.9.2.229
Jenkins SG et al. Trends in antibacterial resistance among Streptococcus pneumoniae isolated in the USA: update from PROTEKT US Years 1-4. Ann Clin Microbiol Antimicrob 7:1 (2008) doi:10.1186/1476-0711-7-1
Reinert RR. The antimicrobial resistance profile of Streptococcus pneumoniae. Clin Microbiol Infect 15 Suppl 3:7-11 (2009) doi:10.1111/j.1469-0691.2009.02724.x
Croucher NJ et al. Role of conjugative elements in the evolution of the multidrug-resistant pandemic clone Streptococcus pneumoniaeSpain23F ST81. J Bacteriol 191:1480-9 (2009) doi:10.1128/JB.01343-08
Rivera AM and Boucher HW. Current concepts in antimicrobial therapy against select gram-positive organisms: methicillin-resistant Staphylococcus aureus, penicillin-resistant pneumococci, and vancomycin-resistant enterococci. Mayo Clin Proc 86:1230-43 (2011) doi:10.4065/mcp.2011.0514
Hameed N and Tunkel AR. Treatment of Drug-resistant Pneumococcal Meningitis. Curr Infect Dis Rep 12:274-81 (2010) doi:10.1007/s11908-010-0110-7
Faella F et al. Combined treatment with ceftriaxone and linezolid of pneumococcal meningitis: a case series including penicillin-resistant strains. Clin Microbiol Infect 12:391-4 (2006) doi:10.1111/j.1469-0691.2006.01352.x
Contreras-Martel C et al. PBP active site flexibility as the key mechanism for beta-lactam resistance in pneumococci. J Mol Biol 387:899-909 (2009) doi:10.1016/j.jmb.2009.02.024
